Organism: Homo sapiens
Source: HGNC, mainclass

Members (9):
1. MGAT1, MGAT2, MGAT3, MGAT4A, MGAT4B, MGAT4C, MGAT4D, MGAT5, MGAT5B

Category: Mannosyl-glycoprotein N-acetylglucosaminyltransferases